A drug

Properties
* Formula: C11H15N3O4
* Exact mass: 253.1063
* Mol weight: 253.25

Efficacy
* Vasodilator

The drug described above: Pyridinol carbamate (JAN)
KEGG drug D01396
Also called: Pyricarbate; Anginin (TN); Angioxine (TN)

Comment
* Same as: C12842

Cross-references
* CAS: 1882-26-4
* PubChem: 7848459
* ChEBI: 32075
* LigandBox: D01396
* J-GLOBAL: J3.684F
